Thiamine diphosphate biosynthesis in Geobacillus thermodenitrificans (strain NG80-2)

Class: Cofactor biosynthesis

Member: Phosphomethylpyrimidine synthase, gene thiC (GTNG_0346), UniProt A4IK74, EC 4.1.99.17
  5-amino-1-(5-phospho-beta-D-ribosyl)imidazole + S-adenosyl-L-methionine = 4-amino-2-methyl-5-(phosphooxymethyl)pyrimidine + CO + 5'-deoxyadenosine + formate + L-methionine + 3 H(+) [RHEA:24840]
  Cofactors: [4Fe-4S] cluster
  Evidence for the pathway: by sequence model
Member: Thiazole synthase, gene thiG (GTNG_0538), UniProt A4IKR6, EC 2.8.1.10
  [ThiS sulfur-carrier protein]-C-terminal-Gly-aminoethanethioate + 2-iminoacetate + 1-deoxy-D-xylulose 5-phosphate = [ThiS sulfur-carrier protein]-C-terminal Gly-Gly + 2-[(2R,5Z)-2-carboxy-4-methylthiazol-5(2H)-ylidene]ethyl phosphate + 2 H2O + H(+) [RHEA:26297]
  Location: Cytoplasm
  Function: Catalyzes the rearrangement of 1-deoxy-D-xylulose 5-phosphate (DXP) to produce the thiazole phosphate moiety of thiamine. Sulfur is provided by the thiocarboxylate moiety of the carrier protein ThiS. In vitro, sulfur can be provided by H(2)S.
  Evidence for the pathway: by sequence model
Member: Probable tRNA sulfurtransferase, gene thiI (GTNG_2698), UniProt A4IRT9, EC 2.8.1.4
  [ThiI sulfur-carrier protein]-S-sulfanyl-L-cysteine + a uridine in tRNA + 2 reduced [2Fe-2S]-[ferredoxin] + ATP + H(+) = [ThiI sulfur-carrier protein]-L-cysteine + a 4-thiouridine in tRNA + 2 oxidized [2Fe-2S]-[ferredoxin] + AMP + diphosphate [RHEA:24176]
  [ThiS sulfur-carrier protein]-C-terminal Gly-Gly-AMP + S-sulfanyl-L-cysteinyl-[cysteine desulfurase] + AH2 = [ThiS sulfur-carrier protein]-C-terminal-Gly-aminoethanethioate + L-cysteinyl-[cysteine desulfurase] + A + AMP + 2 H(+) [RHEA:43340]
  Location: Cytoplasm
  Evidence for the pathway: by sequence model

Sub-pathway: 4-methyl-5-(2-phosphoethyl)-thiazole from 5-(2-hydroxyethyl)-4-methylthiazole
Step 1 of 1: Hydroxyethylthiazole kinase, gene thiM (GTNG_1360), UniProt A4IN26, EC 2.7.1.50
  5-(2-hydroxyethyl)-4-methylthiazole + ATP = 4-methyl-5-(2-phosphooxyethyl)-thiazole + ADP + H(+) [RHEA:24212]
  Cofactors: Mg(2+)
  Evidence for the pathway: by sequence model

Sub-pathway: thiamine phosphate from 4-amino-2-methyl-5-diphosphomethylpyrimidine and 4-methyl-5-(2-phosphoethyl)-thiazole
Step 1 of 1: Thiamine-phosphate synthase, gene thiE (GTNG_1362), UniProt A4IN28, EC 2.5.1.3
  2-[(2R,5Z)-2-carboxy-4-methylthiazol-5(2H)-ylidene]ethyl phosphate + 4-amino-2-methyl-5-(diphosphooxymethyl)pyrimidine + 2 H(+) = thiamine phosphate + CO2 + diphosphate [RHEA:47844]
  2-(2-carboxy-4-methylthiazol-5-yl)ethyl phosphate + 4-amino-2-methyl-5-(diphosphooxymethyl)pyrimidine + 2 H(+) = thiamine phosphate + CO2 + diphosphate [RHEA:47848]
  4-methyl-5-(2-phosphooxyethyl)-thiazole + 4-amino-2-methyl-5-(diphosphooxymethyl)pyrimidine + H(+) = thiamine phosphate + diphosphate [RHEA:22328]
  Cofactors: Mg(2+)
  Evidence for the pathway: by sequence model
